Target: INO80
Organism: Homo sapiens
Identifier: Q9ULG1
Protein name: Chromatin-remodeling ATPase INO80

Regulation collected from pathway and interaction resources:
1. STUB1 (E3 ubiquitin-protein ligase CHIP) activates INO80 [SIGNOR; PMID 33658435]
2. AR (Androgen receptor) regulates transcription of INO80 [HTRIdb; PMID 20610535]
3. STAT1 (Signal transducer and activator of transcription 1-alpha/beta) induces transcription of INO80 [DoRothEA-A, JASPAR, ORegAnno, PAZAR, DoRothEA confidence A; PMID 22951020]
4. STAT6 (Signal transducer and activator of transcription 6) regulates transcription of INO80 [PAZAR; PMID 21828071]
5. YY1 (Transcriptional repressor protein YY1) induces transcription of INO80 [HOCOMOCO, JASPAR, TRRUST, DoRothEA confidence C; PMID 17721549]
6. Binding partners, no direction known: ACTR5 [HINT, IntAct; PMID 19014934, 20855601, 26496610, 33961781, 35271311]; ACTR8 [BioGRID, HINT, SPIKE; PMID 29759113, 16230350, 33961781, 17145710]; INO80B [HINT, SPIKE; PMID 16230350, 29643506, 33961781, 17145710]; INO80E [HINT, SPIKE; PMID 16230350, 18922472, 21303910, 33961781, 17145710]; MCRS1 [HINT, SPIKE; PMID 16230350, 33961781, 17145710]; RUVBL1 [HINT, SPIKE; PMID 16230350, 29643506, 33961781, 35271311, 17145710]; RUVBL2 [HINT, SPIKE; PMID 16230350, 29643506, 33961781, 35271311, 17145710]; YY1 [HINT, IntAct; PMID 18026119, 33961781, 35271311]

Intercellular roles and location: intracellular, transmembrane